Relations of Homo sapiens RPL23AP43 in Comparative Toxicogenomics Database, through Pathway Commons

RPL23AP43 is affected by chloropicrin [PMID 26352163].